Left side:
- taurochenodeoxycholate (outside): CHEBI:9407; formula C26H44NO6S, charge -1; SMILES C[C@H](CCC(=O)NCCS(=O)(=O)[O-])[C@H]1CC[C@H]2[C@@H]3[C@H](O)C[C@@H]4C[C@H](O)CC[C@]4(C)[C@H]3CC[C@]12C
Right side:
- taurochenodeoxycholate (inside): CHEBI:9407; formula C26H44NO6S, charge -1; SMILES C[C@H](CCC(=O)NCCS(=O)(=O)[O-])[C@H]1CC[C@H]2[C@@H]3[C@H](O)C[C@@H]4C[C@H](O)CC[C@]4(C)[C@H]3CC[C@]12C
Reaction SMILES (left to right): [H][C@@]12C[C@H](O)CC[C@]1(C)[C@@]1([H])CC[C@@]3(C)[C@@]([H])(CC[C@]3([H])[C@H](C)CCC(=O)NCCS(=O)(=O)[O-])[C@]1([H])[C@H](O)C2>>[H][C@@]12C[C@H](O)CC[C@]1(C)[C@@]1([H])CC[C@@]3(C)[C@@]([H])(CC[C@]3([H])[C@H](C)CCC(=O)NCCS(=O)(=O)[O-])[C@]1([H])[C@H](O)C2
Status: approved, transport across a membrane, chemically balanced.

Enzymes curated in Swiss-Prot (13 proteins, 7 organisms):
- Homo sapiens (Human): SLCO1A2, Solute carrier organic anion transporter family member 1A2 (P46721; experimental; PMID:7557095); SLC51A, Organic solute transporter subunit alpha (Q86UW1; by similarity); SLC51B, Organic solute transporter subunit beta (Q86UW2; by similarity)
- Mus musculus (Mouse): Slc51b, Organic solute transporter subunit beta (Q80WK2; experimental; PMID:16317684); Slc51a, Organic solute transporter subunit alpha (Q8R000; experimental; PMID:16317684); Slco1a5, Solute carrier organic anion transporter family member 1A5 (Q91YY5; by similarity)
- Rattus norvegicus (Rat): Slco1a5, Solute carrier organic anion transporter family member 1A5 (O88397; experimental; PMID:11093941)
- Bos taurus (Bovine): SLC51B, Organic solute transporter subunit beta (A0JNM1; by similarity); SLC51A, Organic solute transporter subunit alpha (Q3T124; by similarity)
- Danio rerio (Zebrafish) (Brachydanio rerio): slc51a, Organic solute transporter subunit alpha (Q66I08; by similarity)
- Leucoraja erinaceus (Little skate) (Raja erinacea): slc51b, Organic solute transporter subunit beta (Q90YM4; by similarity); slc51a, Organic solute transporter subunit alpha (Q90YM5; by similarity)
- Xenopus tropicalis (Western clawed frog) (Silurana tropicalis): slc51a, Organic solute transporter subunit alpha (A9ULC7; by similarity)

Literature: PMID:7557095, PMID:16317684

These participants make up RHEA:71855: taurochenodeoxycholate(out) = taurochenodeoxycholate(in)
Cross-references: Reactome R-HSA-192315.3; Reactome R-HSA-194130.5; Reactome R-HSA-9733964.2
